Pathway: urea degradation
Organism: Nitrosococcus oceani (strain ATCC 19707 / BCRC 17464 / JCM 30415 / NCIMB 11848 / C-107)

Class: Nitrogen metabolism

Sub-pathway: CO(2) and NH(3) from urea (urease route)
Step 1 of 1: Urease subunit gamma, gene ureA (Noc_2882), UniProt Q3J768, EC 3.5.1.5
  urea + 2 H2O + H(+) = hydrogencarbonate + 2 NH4(+) [RHEA:20557]
  Location: Cytoplasm
  Evidence for the pathway: by sequence model
Step 1 of 1: Urease subunit beta, gene ureB (Noc_2881), UniProt Q3J769, EC 3.5.1.5
  urea + 2 H2O + H(+) = hydrogencarbonate + 2 NH4(+) [RHEA:20557]
  Location: Cytoplasm
  Evidence for the pathway: by sequence model
Step 1 of 1: Urease subunit alpha, gene ureC (Noc_2880), UniProt Q3J770, EC 3.5.1.5
  urea + 2 H2O + H(+) = hydrogencarbonate + 2 NH4(+) [RHEA:20557]
  Cofactors: Ni cation
  Location: Cytoplasm
  Evidence for the pathway: by sequence model
